Resveratrol
Cavia porcellus, Comparative Toxicogenomics Database, MeSH D000077185

Resveratrol results in increased activity of protein:
- CAT, NQO1 (PMID 12679191)

Interactions in context:
- [Resveratrol results in increased activity of CAT protein] which results in decreased susceptibility to Vitamin K 3 (PMID 12679191)
- Resveratrol affects the reaction [Particulate Matter affects the reaction [[Ovalbumin co-treated with Aluminum Hydroxide] affects the expression of CYP1A1 protein]] (PMID 34774659)
- Resveratrol affects the reaction [Particulate Matter affects the reaction [[Ovalbumin co-treated with Aluminum Hydroxide] affects the expression of IFNG protein]] (PMID 34774659)
- Resveratrol affects the reaction [Particulate Matter affects the reaction [[Ovalbumin co-treated with Aluminum Hydroxide] affects the expression of IL17A protein]] (PMID 34774659)
- Resveratrol affects the reaction [Particulate Matter affects the reaction [[Ovalbumin co-treated with Aluminum Hydroxide] affects the expression of IL6 protein]] (PMID 34774659)
- Resveratrol affects the reaction [Particulate Matter affects the reaction [[Ovalbumin co-treated with Aluminum Hydroxide] affects the expression of TNF protein]] (PMID 34774659)

Effects on cell and tissue processes:
- Resveratrol affects the reaction [[Ovalbumin co-treated with Aluminum Hydroxide] affects leukocyte migration involved in inflammatory response], in Lung (PMID 34774659)
- Resveratrol affects the reaction [Particulate Matter affects the reaction [[Ovalbumin co-treated with Aluminum Hydroxide] affects leukocyte migration involved in inflammatory response]], in Lung (PMID 34774659)
